A drug

## Properties
Formula: C31H34NO4. Br
Exact mass: 563.1671
Mol weight: 564.51

## Efficacy
Antispasmodic, Parasympatholytic, Muscarinic acetylcholine receptor antagonist

## Targets
muscarinic cholinergic receptor antagonist

## Pathways of the targets
Calcium signaling pathway (hsa04020)
Neuroactive ligand-receptor interaction (hsa04080)
Cholinergic synapse (hsa04725)

## Interactions
Drug interaction

## Class
Neuropsychiatric agent
DG01491  Muscarinic cholinergic receptor antagonist

The drug described above: Fentonium bromide (INN)
KEGG drug D07951
Also called: Ulcesium (TN)

## Classification
Anatomical Therapeutic Chemical (ATC) classification > A ALIMENTARY TRACT AND METABOLISM > A03 DRUGS FOR FUNCTIONAL GASTROINTESTINAL DISORDERS > A03B BELLADONNA AND DERIVATIVES, PLAIN > A03BB Belladonna alkaloids, semisynthetic, quaternary ammonium compounds > A03BB04 Fentonium
Drug groups > Neuropsychiatric agent > DG01491  Muscarinic cholinergic receptor antagonist
Target-based classification of drugs > G Protein-coupled receptors > Rhodopsin family > Acetylcholine (muscarinic) > CHRM

## Comment
Tropane derivative
ATC code: A03BB04

## Cross-references
CAS: 5868-06-4
PubChem: 96024646
LigandBox: D07951
NIKKAJI: J220.041D
